Organism: Schizosaccharomyces pombe
Source: Gene Ontology annotations (PomBase)

Targets (1):
- tif211 (SPAC3G9.09c), translation initiation factor eIF2 subunit alpha: target of eukaryotic translation initiation factor 2alpha kinase activity, direct assay, PMID 12242291; target of eukaryotic translation initiation factor 2alpha kinase activity, mutant phenotype, during or as part of cellular response to nitrogen starvation, G1 to G0 transition, PMID 23687372

Protein: hri1
Regulator gene: SPAC20G4.03c, eIF2 alpha kinase Hri1
